Organism: Homo sapiens

Ligands in cell-cell communication lists:
- GDF9 (Growth/differentiation factor 9): listed by NicheNet v1; predicted
- [this receptor] (Protocadherin alpha-4): listed by CellChatDB v2; PCDH signalling; cell-cell contact; PMID 35253643, 32694982
- PCDHB16 (Protocadherin beta-16): listed by NicheNet v1; predicted

Receptor: PCDHA4
Protein name: Protocadherin alpha-4